Regulon: XosR regulon
Organism: Bifidobacterium dentium Bd1
Source: RegPrecise 3
Regulator type: Transcription factor
Size: 5 genes in 2 operons
Method: comparative genomics reconstruction; positions are relative to the first gene's start codon
Biological process: Xylooligosacharides utilization
Regulator family: LacI
Regulator locus tag: BDP_0563
Regulog: XosR - Bifidobacteriaceae

Regulated operons:
- xosR. Sites: AATCCGAAAGTTTCGAAAT at -79 (score 5.7); AATTCGAAACTTTCGCTCT at -56 (score 5.7). Genes: xosR (BDP_0563): Transcriptional regulator of xylooligosacharides utilization, LacI family.
- xosA-xosB-xosC-xynB. Sites: AGAGCGAAAGTTTCGAATT at -329 (score 5.7); ATTTCGAAACTTTCGGATT at -306 (score 5.7); CTTTCGAAGCTTTCGTTCT at -65 (score 5.3). Genes: xosA (BDP_0565): Xylooligosacharides ABC transporter, substrate binding protein; xosB (BDP_0566): Xylooligosacharides ABC transporter, permease protein 2; xosC (BDP_0567): Xylooligosacharides ABC transporter, permease protein 2; xynB (BDP_0568): Beta-xylosidase (EC 3.2.1.37).
